Organism: Homo sapiens
Source: CORUM
Cell line: Sf9 cells
Purification: coimmunoprecipitation
Reference: PMID 25733868

Subunits (3):
- GNAI1 (G protein subunit alpha i1): Guanine nucleotide-binding protein G(i) subunit alpha-1
- GNB1 (G protein subunit beta 1): Guanine nucleotide-binding protein G(I)/G(S)/G(T) subunit beta-1
- GNG8 (G protein subunit gamma 8): Guanine nucleotide-binding protein G(I)/G(S)/G(O) subunit gamma-8

Complex: Heterotrimeric G protein complex (GNAI1, GNB1, GNG8)
Synonyms: GNAI1-GNB1-GNG8 complex; G protein alpha-beta-gamma trimer; G-protein alphai1-beta1-gamma8 complex
Functions: heterotrimeric G-protein complex; signal transduction; regulation of G protein-coupled receptor signaling pathway
